MNXR157942: Lumped glycosyltransferase reactions group O:45: ribofuranosyltransferase, galactosyltransferase, glucosyltransferase, fucosyltransferase

Reaction: Und-P-N-acetylglucosamine(beta1->3)galactose((alpha1->2)fucose)(beta1->4)ribose(alpha1->3)fucose(beta1->4)glucose + UDP + 2 GDP + dTDP + ADP = ADP-beta-D-ribose + UDP-alpha-D-galactose + Undecaprenyl diphospho N-acetyl-glucosamine + UDP-alpha-D-glucose + 2 GDP-L-fucose
Not balanced or not checked.
Compounds:
- Und-P-N-acetylglucosamine(beta1->3)galactose((alpha1->2)fucose)(beta1->4)ribose(alpha1->3)fucose(beta1->4)glucose (MNXM1094381; biggM:udcdpglcnac_b1_3_gal_a1_2_fuc_b1_4_rib_a1_3_fuc_b1_4_glc)
- UDP (MNXM1102128; chebi:58223), C9H11N2O12P2, charge -3, SMILES O=C1C=CN([C@@H]2O[C@H](COP(=O)([O-])OP(=O)([O-])[O-])[C@@H](O)[C@H]2O)C(=O)N1
- GDP (MNXM1103285; chebi:58189), C10H12N5O11P2, charge -3, SMILES NC1=NC2=C(N=CN2[C@@H]2O[C@H](COP(=O)([O-])OP(=O)([O-])[O-])[C@@H](O)[C@H]2O)C(=O)N1
- dTDP (MNXM152; chebi:58369), C10H13N2O11P2, charge -3, SMILES CC1=CN([C@H]2C[C@H](O)[C@@H](COP(=O)([O-])OP(=O)([O-])[O-])O2)C(=O)NC1=O
- ADP (MNXM40333; chebi:456216), C10H12N5O10P2, charge -3, SMILES NC1=NC=NC2=C1N=CN2[C@@H]1O[C@H](COP(=O)([O-])OP(=O)([O-])[O-])[C@@H](O)[C@H]1O
- ADP-beta-D-ribose (MNXM1104545; chebi:191409), C15H23N5O14P2, charge 0, SMILES NC1=C2N=CN([C@@H]3O[C@H](COP(=O)(O)OP(=O)(O)OC[C@H]4O[C@@H](O)[C@H](O)[C@@H]4O)[C@@H](O)[C@H]3O)C2=NC=N1
- UDP-alpha-D-galactose (MNXM1104754; chebi:66914), C15H22N2O17P2, charge -2, SMILES O=C1C=CN([C@@H]2O[C@H](COP(=O)([O-])OP(=O)([O-])O[C@H]3O[C@H](CO)[C@H](O)[C@H](O)[C@H]3O)[C@@H](O)[C@H]2O)C(=O)N1
- Undecaprenyl diphospho N-acetyl-glucosamine (MNXM1363753; biggM:unaga), C63H103NO12P2, charge -2, SMILES CC(=O)NC1C(OP(=O)([O-])OP(=O)([O-])OCC=C(C)CCC=C(C)CCC=C(C)CCC=C(C)CCC=C(C)CCC=C(C)CCC=C(C)CCC=C(C)CCC=C(C)CCC=C(C)CCC=C(C)C)OC(CO)C(O)C1O
- UDP-alpha-D-glucose (MNXM1364019; chebi:58885), C15H22N2O17P2, charge -2, SMILES O=C1C=CN([C@@H]2O[C@H](COP(=O)([O-])OP(=O)([O-])O[C@H]3O[C@H](CO)[C@@H](O)[C@H](O)[C@H]3O)[C@@H](O)[C@H]2O)C(=O)N1
- GDP-L-fucose (MNXM1364175; chebi:17009), C16H25N5O15P2, charge 0, SMILES C[C@@H]1OC(OP(=O)(O)OP(=O)(O)OC[C@H]2O[C@@H](N3C=NC4=C3N=C(N)NC4=O)[C@H](O)[C@@H]2O)[C@@H](O)[C@H](O)[C@@H]1O

The same reaction in each source database:
- BiGG GTLOA45 (Lumped glycosyltransferase reactions group O:45: ribofuranosyltransferase, galactosyltransferase, glucosyltransferase, fucosyltransferase): ADP C10H12N5O10P2 + DTDP C10H13N2O11P2 + 2 GDP C10H12N5O11P2 + UDP C9H11N2O12P2 + Und-P-N-acetylglucosamine(beta1->3)galactose((alpha1->2)fucose)(beta1->4)ribose(alpha1->3)fucose(beta1->4)glucose = ADPribose C15H21N5O14P2 + 2 GDP-L-fucose + UDPglucose + UDPgalactose + Undecaprenyl diphospho N-acetyl-glucosamine
